# Pla2r1, phospholipase A2 receptor 1 (Mus musculus)

Lipid-related gene in the LIPID MAPS Proteome Database (LMP003912). Gene ID 18779. UniProt Q62028.

Synonyms: Pla2-r; Pla2g1br; Pla2r
Alternate names: secretory phospholipase A2 receptor; M-type receptor; PLA2-I receptor; 180 kDa secretory phospholipase A2 receptor; phospholipase A2, group IB, pancreas, receptor
Map Location: 2 C1.1 2
Disruption Phenotype: Mice are viable, fertile and without evident histopathological abnormalities. After challenge with bacterial lipopolysaccharide (LPS), they exhibit longer survival than wild- type mice. They are also resistant to lethal effects of exogenous sPLA2-IB/PLA2G1B after sensitization with sublethal dose of LPS, suggesting a potential role in the progression of endotoxic shock. {ECO:0000269 PubMed:9407054}.
Function: Receptor for secretory phospholipase A2 (sPLA2). Acts as a receptor for phosholipases sPLA2-IB/PLA2G1B, sPLA2-X/PLA2G10 and, with lower affinity, sPLA2-IIA/PLA2G2A. Also able to bind to snake PA2-like toxins. Although its precise function remains unclear, binding of sPLA2 to its receptor participates in both positive and negative regulation of sPLA2 functions as well as clearance of sPLA2. Binding of sPLA2-IB/PLA2G1B induces various effects depending on the cell type, such as activation of the mitogen-activated protein kinase (MAPK) cascade to induce cell proliferation, the production of lipid mediators, selective release of arachidonic acid in bone marrow-derived mast cells. In neutrophils, binding of sPLA2-IB/PLA2G1B can activate p38 MAPK to stimulate elastase release and cell adhesion. May be involved in responses in proinflammatory cytokine productions during endotoxic shock. Also has endocytic properties and rapidly internalizes sPLA2 ligands, which is particularly important for the clearance of extracellular sPLA2s to protect their potent enzymatic activities. The soluble secretory phospholipase A2 receptor form is circulating and acts as a negative regulator of sPLA2 functions by blocking the biological functions of sPLA2-IB/PLA2G1B and sPLA2-X/PLA2G10. {ECO:0000269 PubMed:10922494, ECO:0000269 PubMed:10946309, ECO:0000269 PubMed:11019817, ECO:0000269 PubMed:11481246, ECO:0000269 PubMed:11741598, ECO:0000269 PubMed:11830583, ECO:0000269 PubMed:12225974, ECO:0000269 PubMed:16815622, ECO:0000269 PubMed:17279628, ECO:0000269 PubMed:7925459, ECO:0000269 PubMed:9407054}.
Induction: Following exposure to endotoxin (at protein level). {ECO:0000269 PubMed:10864436}.
Ptm: The secretory phospholipase A2 receptor form may be produced by the action of metalloproteinases. It contains all extracellular domains and only lacks transmembrane and cytosolic regions. It is however unclear whether this form is produced by proteolytic cleavage as suggested by some experiments reported by PubMed:11830583, or by alternative splicing.
Similarity: Contains 1 fibronectin type-II domain. {ECO:0000255 PROSITE-ProRule:PRU00479}.
Similarity: Contains 1 ricin B-type lectin domain. {ECO:0000255 PROSITE-ProRule:PRU00174}.
Similarity: Contains 8 C-type lectin domains. {ECO:0000255 PROSITE-ProRule:PRU00040}.
Subcellular Location: Cell membrane {ECO:0000269 PubMed:11830583}; Single-pass type I membrane protein {ECO:0000269 PubMed:11830583}.
Subcellular Location: Soluble secretory phospholipase A2 receptor: Secreted.
Tissue Specificity: Widely expressed. Present in type II alveolar epithelial cells and a subset of splenic lymphocytes. Present at the surface of polymorphonuclear neutrophils (at protein level). {ECO:0000269 PubMed:10864436, ECO:0000269 PubMed:12225974, ECO:0000269 PubMed:7925459}.
KEGG pathways: Phagosome; Tuberculosis
GO function: carbohydrate binding (IEA); phospholipase binding (IPI); receptor activity (ISS)
GO process: cytokine production (ISS); negative regulation of arachidonic acid secretion (IDA); negative regulation of phospholipase A2 activity (IDA); oxidative stress-induced premature senescence (ISS); positive regulation of arachidonic acid secretion (IDA); positive regulation of DNA damage response, signal transduction by p53 class mediator (ISS); reactive oxygen species metabolic process (ISS); receptor-mediated endocytosis (IDA); replicative senescence (ISS)
GO component: extracellular region (IDA); integral component of membrane (IEA); plasma membrane (ISS); receptor complex (ISO)
Domains: C-type lectin, conserved site; C-type_lectin; C-type_lectin-like; C-type_lectin_fold; Fibronectin, type II, collagen-binding; Ricin B lectin domain